Glycerol degradation via glycerol kinase pathway in Shewanella sp. (strain ANA-3)

Class: Polyol metabolism

Sub-pathway: sn-glycerol 3-phosphate from glycerol
Step 1 of 1: Glycerol kinase, gene glpK (Shewana3_3756), UniProt A0L1Q5, EC 2.7.1.30
  glycerol + ATP = sn-glycerol 3-phosphate + ADP + H(+) [RHEA:21644]
  Regulation: Inhibited by fructose 1,6-bisphosphate (FBP).
  Function: Key enzyme in the regulation of glycerol uptake and metabolism. Catalyzes the phosphorylation of glycerol to yield sn-glycerol 3-phosphate.
  Evidence for the pathway: by sequence model
